Ligand: compound 82 [PMID: 21332118]
Type: synthetic organic

Targets:
1. mechanistic target of rapamycin kinase [MTOR] (inhibitor, inhibition; pKi 8.7; human; PMID 21332118)
2. phosphatidylinositol 3-kinase catalytic subunit type 3 [PIK3C3] (inhibitor, inhibition; pKi 7.5; human; PMID 21332118)
3. phosphatidylinositol-4,5-bisphosphate 3-kinase catalytic subunit alpha [PIK3CA] (inhibitor, inhibition; pKi 8.9; human; PMID 21332118)
4. phosphatidylinositol-4,5-bisphosphate 3-kinase catalytic subunit beta [PIK3CB] (inhibitor, inhibition; pKi 8.7; human; PMID 21332118)
5. phosphatidylinositol-4,5-bisphosphate 3-kinase catalytic subunit delta [PIK3CD] (inhibitor, inhibition; pKi 8.9; human; PMID 21332118)
6. phosphatidylinositol-4,5-bisphosphate 3-kinase catalytic subunit gamma [PIK3CG] (inhibitor, inhibition; pIC50 8.3; human; PMID 21332118)
7. protein kinase, DNA-activated, catalytic subunit [PRKDC] (inhibitor, inhibition; pKi 8.5; human; PMID 21332118)